Relations of Saccharomyces cerevisiae LAG1 in KEGG, through Pathway Commons
The pairs below are inferred automatically from reactions and complexes. Any citations are for those, not for the pair itself.

LAG1 catalyses a step that precedes the step catalysed by HMG1.